APOH: pathway-derived functional interactions
Reactome functional interaction network. Organism: Homo sapiens.

- APOH is acted on by [expression control] ETV4, FOXA2, GATA1, USF1.